OptFlux repository model iAbaylyiV4: superpathway of L-aspartate and L-asparagine biosynthesis
Organism: Acinetobacter baylyi ADP1
1 reaction and 1 gene.
The model file names no subsystems; reactions are grouped by the subsystem or pathway that their identifiers have in BiGG, VMH, KEGG or MetaCyc, so a group may be only a fragment of its pathway.

1. aspartate ammonia-lyase
   l-aspartate -> nh4+ + fumarate  (cytosol)
   Genes: ACIAD_RS08040